Caption: Chemical induced senescence. Acetaminophen, acrolein, chlorpyrofos, chloroquine, and heavy metals exposure disrupts unfolded protein response, UPR. Nutrient utilization is then shifted toward glycolysis, leading to: (1) Enhanced AMPK signaling driven by excess AMP, resulting in proliferative latency and pRB/p16 pathway activation. (2) Excess pyruvate enters mitochondria for conversion into AcCoA; this leads to mitochondria! overload and swelling, ROS generation and toxic cell acidification. (3) Oxidative stress from mitochondria damages cytoplasmic proteins and DNA; AcCoA functions as a acetyl donor for localized histone hyperacetylation, while histone chaperones Asf1 and HIRA greatly remodels chromatin independently of replicative state of the cell. Gene expression resulting from chromatin reprogram results in senescent associated secretory phenotype (SASP), enriched in tumor suppressor proteins, transcription factors, microRNAs, growth factors, proteases, and inflammatory cytokines (e.g., p-galactosidase, p16INK4a, IL-6, CXCR2, IL-1 receptor, C/EBPp, and NF-KB).
Paper: Senescence in Pulmonary Fibrosis: Between Aging and Exposure. Alessandro Venosa. Front Med (Lausanne). 2020;7:606462. PMC7689159, F2
Pathway figure: Chemical induced senescence
